Organism: Mus musculus

Ligands in cell-cell communication lists:
Serpinf1 (Pigment epithelium-derived factor): listed by ConnectomeDB2025; inferred from the human pair; PMID 18191271

Receptor: Pnpla2
Protein name: Patatin-like phospholipase domain-containing protein 2